Curated chemical-gene interactions, Comparative Toxicogenomics Database
Organism: Mus musculus

The compound results in decreased expression of protein:
- Slc5a5, Tg, Tpo, Tshr (PMID 37487893)

Effects on cell and tissue processes:
- the compound results in increased negative regulation of nitric oxide biosynthetic process, in Blood, Serum (PMID 38369087)
- the compound results in increased positive regulation of thyroid-stimulating hormone secretion, in Blood, Serum (PMID 37487893)

Compound: tetrabromobisphenol S (MeSH C000708656)
